Organism: Mus musculus

Receptors in cell-cell communication lists:
- Plxna4 (Plexin-A4): listed by Baccin 2020, Cain 2020, CellChatDB v2, CellTalkDB, ConnectomeDB2025, LIANA mouse consensus, OmniPath ligrecextra, Skelly 2018; SEMA6 signalling; cell-cell contact; membrane ligand; curators' verdict: not expressed; PMID 27533782, 21270798, 20606624, 15814794, 26633812
- Plxna2 (Plexin-A2): listed by Cain 2020, CellChatDB v2, CellTalkDB, ConnectomeDB2025, LIANA mouse consensus, OmniPath ligrecextra, Skelly 2018; SEMA6 signalling; cell-cell contact; PMID 27533782, 27301906, 20881961, 20877282, 18327254, 25335892, 26633812

Ligand: Sema6a
Protein name: Semaphorin-6A